golgi trans cisterna
Organism: Homo sapiens
Source: LOCATE, location

Members (15):
- ABO, B4GALT1, B4GALT2, B4GALT3, B4GALT4, B4GALT6, FUT7, FUT9, HS6ST1, RAB31, ST3GAL1, ST3GAL2, ST3GAL3, ST6GAL1, ZDHHC3